Polyprotein P1234 (UniProt P27282, HMDBP12381); also called P1234, Non-structural polyprotein

Organism: Venezuelan equine encephalitis virus (strain Trinidad donkey)
EC: 2.1.1.-, 2.7.7.-, 3.4.22.-, 3.6.1.15, 3.6.1.74, 3.6.4.13, 3.2.2.-, 2.7.7.19, 2.7.7.48
Specific function: Inactive precursor of the viral replicase, which is activated by cleavages carried out by the viral protease nsP2.The early replication complex formed by the polyprotein P123 and nsP4 synthesizes the minus-strand RNAs (antigenome) (By similarity). Polyprotein P123 is a short-lived polyprotein that accumulates during early stage of infection (Probable). As soon P123 is cleaved into mature proteins, the plus-strand RNAs synthesis begins (By similarity).The early replication complex formed by the polyprotein P123' and nsP4 synthesizes minus-strand RNAs (antigenome) (Probable). Polyprotein P123' is a short-lived polyprotein that accumulates during early stage of infection (Probable). As soon P123' is cleaved into mature proteins, the plus-strand RNAs synthesis begins (Probable).Cytoplasmic capping enzyme that catalyzes two virus-specific reactions: methyltransferase and nsP1 guanylyltransferase (PubMed:26041283). mRNA-capping is necessary since all viral RNAs are synthesized in the cytoplasm, and host capping enzymes are restricted to the nucleus (Probable). The enzymatic reaction involves a covalent link between 7-methyl-GMP and nsP1, whereas eukaryotic capping enzymes form a covalent complex only with GMP (By similarity). NsP1 capping consists in the following reactions: GTP is first methylated into 7-methyl-GMP and then is covalently linked to nsP1 to form the m7GMp-nsP1 complex from which 7-methyl-GMP complex is transferred to the mRNA to create the cap structure (PubMed:26041283). NsP1 is also needed for the initiation of the minus-strand RNAs synthesis (By similarity). Probably serves as a membrane anchor for the replication complex composed of nsP1-nsP4 (By similarity). Nsp1 is needed for the initiation of the minus-strand RNAs synthesis (By similarity). Palmitoylated nsP1 is remodeling host cell cytoskeleton, and induces filopodium-like structure formation at the surface of the host cell (By similarity).Multifunctional protein whose N-terminus is part of the RNA polymerase complex and displays NTPase, RNA triphosphatase and helicase activities (By similarity). NTPase and RNA triphosphatase are involved in viral RNA capping and helicase keeps a check on the dsRNA replication intermediates (By similarity). The C-terminus harbors a protease that specifically cleaves the polyproteins and releases the mature proteins (By similarity). Required for the shutoff of minus-strand RNAs synthesis (By similarity). Inhibits host translation to ensure maximal viral gene expression and evade host immune response (PubMed:27318152).Seems to be essential for minus-strand RNAs and subgenomic 26S mRNAs synthesis (By similarity). Displays mono-ADP-ribosylhydrolase activity (PubMed:28150709, PubMed:27440879). ADP-ribosylation is a post-translational modification that controls various processes of the host cell and the virus probably needs to revert it for optimal viral replication (PubMed:28150709). Binds proteins of FXR family and sequesters them into the viral RNA replication complexes thereby inhibiting the formation of host stress granules on viral mRNAs (PubMed:27509095). The nsp3-FXR complexes bind viral RNAs and probably orchestrate the assembly of viral replication complexes, thanks to the ability of FXR family members to self-assemble and bind DNA (PubMed:27509095).Seems to be essential for minus-strand RNAs and subgenomic 26S mRNAs synthesis (By similarity). Displays mono-ADP-ribosylhydrolase activity (Probable). ADP-ribosylation is a post-translational modification that controls various processes of the host cell and the virus probably needs to revert it for optimal viral replication (Probable). Binds proteins of FXR family and sequesters them into the viral RNA replication complexes thereby inhibiting the formation of host stress granules on viral mRNAs (Probable). The nsp3'-FXR complexes bind viral RNAs and probably orchestrate the assembly of viral replication complexes, thanks to the ability of FXR family members to self-assemble and bind DNA (Probable).RNA dependent RNA polymerase (By similarity). Replicates genomic and antigenomic RNA by recognizing replications specific signals. The early replication complex formed by the polyproteins P123/P123' and nsP4 synthesizes minus-strand RNAs (By similarity). The late replication complex composed of fully processed nsP1-nsP4 is responsible for the production of genomic and subgenomic plus-strand RNAs (By similarity).
Domains: A1pp; (PF01661), RdRP_2 (PF00978), Viral_helicase1 (PF01443), Vmethyltransf (PF01660), Peptidase_C9 (PF01707)

Gene Ontology
Biological process: viral RNA genome replication; suppression by virus of host RNA polymerase II activity; 7-methylguanosine mRNA capping; transcription, DNA-dependent
Cellular component: membrane; host cell plasma membrane; host cell cytoplasmic vesicle membrane; host cell filopodium; host cell nucleus
Molecular function: ATP binding; RNA binding; metal ion binding; mRNA methyltransferase activity; RNA helicase activity; nucleoside-triphosphatase activity; polynucleotide adenylyltransferase activity; polynucleotide 5'-phosphatase activity; RNA-directed RNA polymerase activity; cysteine-type peptidase activity; GTP binding; ADP-ribosyl-[dinitrogen reductase] hydrolase activity

References
PMID 2524126, PMID 1469368, PMID 28150709, PMID 27509095, PMID 17652399, PMID 23365438, PMID 26041283, PMID 27105836, PMID 27318152, PMID 27440879, PMID 27030368, PMID 29064679